Kinase or kinase group: IRAK1 (interleukin 1 receptor associated kinase 1)
Species: Homo sapiens
Database: Phospho.ELM

Substrates and sites (2):
- STAT3 (signal transducer and activator of transcription 3): S727
- IRAK1 (interleukin 1 receptor associated kinase 1): T209; T387
